# HOXC13
Type: protein
Organism: Homo sapiens
Identifier: P31276
Protein name: Homeobox protein Hox-C13

Curated causal relations that act on it:
KDM6A (Lysine-specific demethylase 6A) increases the expression of HOXC13 by transcriptional regulation.
  Evidence (PMID 24561908; Homo sapiens): Evidence for direct involvement of UTX in regulation of HOX gene activity was demonstrated through UTX knockdown experiments in HEK293T cells in which loss of UTX induced transcriptional repression of HOXA and HOXC clusters.